Ligand: compound 8c [PMID: 28760529]
Type: synthetic organic

Targets:
BCL6 transcription repressor [BCL6] (inhibitor, binding; pIC50 6.1; human; PMID 28760529)
BCL6 transcription repressor [BCL6] (inhibitor, binding; pIC50 7.0; human; PMID 28760529)